# 2-oxoisovalerate ferredoxin oxidoreductase alpha subunit
KEGG ortholog K00186
Symbol: vorA
EC: 1.2.7.7

## Reactions catalysed
* 3-Methyl-2-oxobutanoic acid + CoA + 2 Oxidized ferredoxin <=> 2-Methylpropanoyl-CoA + CO2 + 2 Reduced ferredoxin + H+ (R07160)
* 4-Methyl-2-oxopentanoate + CoA + 2 Oxidized ferredoxin <=> 3-Methylbutanoyl-CoA + CO2 + 2 Reduced ferredoxin + H+ (R08566)
* (S)-3-Methyl-2-oxopentanoic acid + CoA + 2 Oxidized ferredoxin <=> (S)-2-Methylbutanoyl-CoA + CO2 + 2 Reduced ferredoxin + H+ (R08567)

## Pathways
* Valine, leucine and isoleucine degradation (map00280)
* Metabolic pathways (map01100)
* 2-Oxocarboxylic acid metabolism (map01210)

## Functional classification
* Enzymes > 1. Oxidoreductases > 1.2  Acting on the aldehyde or oxo group of donors > 1.2.7  With an iron-sulfur protein as acceptor > 1.2.7.7  3-methyl-2-oxobutanoate dehydrogenase (ferredoxin)
* Enzymes of 2-oxocarboxylic acid metabolism [br01601.html] > 2-Oxoacid oxidizing enzymes

## Cross-references
* COG: COG0674
* GO: 0043807

## References
* Heider J et al. Characterization of 2-ketoisovalerate ferredoxin oxidoreductase, a new and reversible coenzyme A-dependent enzyme involved in peptide fermentation by hyperthermophilic archaea. J Bacteriol 178:780-7 (1996) PMID:8550513 [P.furiosus]
* Kletzin A and Adams MW. Molecular and phylogenetic characterization of pyruvate and 2-ketoisovalerate ferredoxin oxidoreductases from Pyrococcus furiosus and pyruvate ferredoxin oxidoreductase from Thermotoga maritima. J Bacteriol 178:248-57 (1996) PMID:8550425
* Tersteegen A et al. Structures and functions of four anabolic 2-oxoacid oxidoreductases in Methanobacterium thermoautotrophicum. Eur J Biochem 244:862-8 (1997) PMID:9108258
